Organism: Shigella flexneri serotype 5b (strain 8401)

Sub-pathway: L-histidine from 5-phospho-alpha-D-ribose 1-diphosphate
Step 1 of 9: ATP phosphoribosyltransferase, gene hisG (SFV_2079), UniProt Q0T3A8, EC 2.4.2.17
  1-(5-phospho-beta-D-ribosyl)-ATP + diphosphate = 5-phospho-alpha-D-ribose 1-diphosphate + ATP [RHEA:18473]
  Cofactors: Mg(2+)
  Regulation: Feedback inhibited by histidine.
  Location: Cytoplasm
  Function: Catalyzes the condensation of ATP and 5-phosphoribose 1-diphosphate to form N'-(5'-phosphoribosyl)-ATP (PR-ATP). Has a crucial role in the pathway because the rate of histidine biosynthesis seems to be controlled primarily by regulation of HisG enzymatic activity.
  Evidence for the pathway: by sequence model
Step 4 of 9: 1-(5-phosphoribosyl)-5-[(5-phosphoribosylamino)methylideneamino] imidazole-4-carboxamide isomerase, gene hisA (SFV_2084), UniProt Q0T3A3, EC 5.3.1.16
  1-(5-phospho-beta-D-ribosyl)-5-[(5-phospho-beta-D-ribosylamino)methylideneamino]imidazole-4-carboxamide = 5-[(5-phospho-1-deoxy-D-ribulos-1-ylimino)methylamino]-1-(5-phospho-beta-D-ribosyl)imidazole-4-carboxamide [RHEA:15469]
  Location: Cytoplasm
  Evidence for the pathway: by sequence model
Step 5 of 9: Imidazole glycerol phosphate synthase subunit HisF, gene hisF (SFV_2085), UniProt Q0T3A2, EC 4.3.2.10
  5-[(5-phospho-1-deoxy-D-ribulos-1-ylimino)methylamino]-1-(5-phospho-beta-D-ribosyl)imidazole-4-carboxamide + L-glutamine = D-erythro-1-(imidazol-4-yl)glycerol 3-phosphate + 5-amino-1-(5-phospho-beta-D-ribosyl)imidazole-4-carboxamide + L-glutamate + H(+) [RHEA:24793]
  Location: Cytoplasm
  Function: IGPS catalyzes the conversion of PRFAR and glutamine to IGP, AICAR and glutamate. The HisF subunit catalyzes the cyclization activity that produces IGP and AICAR from PRFAR using the ammonia provided by the HisH subunit.
  Evidence for the pathway: by sequence model
Step 7 of 9: Histidinol-phosphate aminotransferase, gene hisC (SFV_2081), UniProt Q0T3A6, EC 2.6.1.9
  L-histidinol phosphate + 2-oxoglutarate = 3-(imidazol-4-yl)-2-oxopropyl phosphate + L-glutamate [RHEA:23744]
  Cofactors: pyridoxal 5'-phosphate
  Evidence for the pathway: by sequence model

Pathway: L-histidine biosynthesis (amino-acid biosynthesis) in Shigella flexneri serotype 5b (strain 8401).
